MNXR179688: R_V0003

Reaction: biotin (MNXM304) = Biotin_biomass (MNXM492055)
Not balanced or not checked.
Compounds:
- biotin (MNXM304; chebi:57586), C10H15N2O3S, charge -1, SMILES O=C([O-])CCCC[C@@H]1SC[C@@H]2NC(=O)N[C@@H]21
- Biotin_biomass (MNXM492055; seedM:cpd29752)

The same reaction in each source database:
- ModelSEED rxn31148 (R_V0003): BIOT = Biotin_biomass
